Pathway figure: KRAS, A Prime Mediator in Pancreatic Lipid Synthesis through Extra Mitochondrial Glutamine and Citrate Metabolism
Paper: KRAS, A Prime Mediator in Pancreatic Lipid Synthesis through Extra Mitochondrial Glutamine and Citrate Metabolism. Isaac James Muyinda, et al. Int J Mol Sci. 2021 May;22(10):5070. PMC8150642, F1
Text mining of the figure suggests these Homo sapiens genes: JUN, FOS, MYC, MTOR, HIF1A

Caption: Activation of KRAS and the downstream signaling pathways. “on”—activated KRAS after exchange of GDP for GTP, “off”—inactive KRAS after hydrolysis of GTP to GDP, F.A.—Fatty Acid, PP.—Pentose pathway.
